Equation: 27-hydroxywithanone + UDP-alpha-D-glucose = withanone 27-O-beta-D-glucoside + UDP + H(+)
Participants:
- 27-hydroxywithanone: CHEBI:193033; formula C28H38O7, charge 0; SMILES CC1=C(CO)C(=O)O[C@@H]([C@@H](C)[C@@]2(O)CC[C@H]3[C@@H]4[C@@H]5O[C@@H]5[C@@]5(O)CC=CC(=O)[C@]5(C)[C@H]4CC[C@@]32C)C1
- UDP-alpha-D-glucose [UDP-α-D-glucose(2−)]: CHEBI:58885; formula C15H22N2O17P2, charge -2; SMILES O=c1ccn([C@@H]2O[C@H](COP(=O)([O-])OP(=O)([O-])O[C@H]3O[C@H](CO)[C@@H](O)[C@H](O)[C@H]3O)[C@@H](O)[C@H]2O)c(=O)[nH]1
- withanone 27-O-beta-D-glucoside [withanone 27-O-β-D-glucoside]: CHEBI:193034; formula C34H48O12, charge 0; SMILES CC1=C(CO[C@@H]2O[C@H](CO)[C@@H](O)[C@H](O)[C@H]2O)C(=O)O[C@@H]([C@@H](C)[C@@]2(O)CC[C@H]3[C@@H]4[C@@H]5O[C@@H]5[C@@]5(O)CC=CC(=O)[C@]5(C)[C@H]4CC[C@@]32C)C1
- UDP [UDP(3−)]: CHEBI:58223; formula C9H11N2O12P2, charge -3; SMILES O=c1ccn([C@@H]2O[C@H](COP(=O)([O-])OP(=O)([O-])[O-])[C@@H](O)[C@H]2O)c(=O)[nH]1
- H(+) [hydron]: CHEBI:15378; formula H, charge 1; SMILES [H+]
Reaction SMILES (left to right): [H][C@@]12CC[C@](O)([C@H](C)[C@@]3([H])CC(C)=C(CO)C(=O)O3)[C@@]1(C)CC[C@]1([H])[C@@]3(C)C(=O)C=CC[C@]3(O)[C@H]3O[C@H]3[C@@]21[H].O=C1C=CN([C@@H]2O[C@H](COP(=O)([O-])OP(=O)([O-])O[C@H]3O[C@H](CO)[C@@H](O)[C@H](O)[C@H]3O)[C@@H](O)[C@H]2O)C(=O)N1>>[H][C@@]12CC[C@](O)([C@H](C)[C@@]3([H])CC(C)=C(CO[C@@H]4O[C@H](CO)[C@@H](O)[C@H](O)[C@H]4O)C(=O)O3)[C@@]1(C)CC[C@]1([H])[C@@]3(C)C(=O)C=CC[C@]3(O)[C@H]3O[C@H]3[C@@]21[H].O=C1C=CN([C@@H]2O[C@H](COP(=O)([O-])OP(=O)([O-])[O-])[C@@H](O)[C@H]2O)C(=O)N1.[H+]
Status: approved, chemically balanced.
Specific form of: a 27-hydroxysterol + UDP-alpha-D-glucose = a sterol 27-beta-D-glucoside + UDP + H(+) (RHEA:73843)

Literature: PMID:17704015

Enzyme classification: EC 2.4.1.385, sterol 27-beta-glucosyltransferase
Rhea entry RHEA:73851.
